Pathway figure: Schematic illustration of leptin-induced signaling pathways
Paper: The Role of Adipokines in Tumor Progression and Its Association with Obesity. Jae Won Kim, et al. Biomedicines. 2024 Jan;12(1). PMC10813163, F1
Possible Homo sapiens genes, matched automatically to the figure's text: JAK2, STAT3, MTOR

Caption: A schematic illustration of leptin-induced signaling pathways. The binding of leptin to its receptor (ObR) leads to the formation of the ObR/JAK2 complex, which results in phosphorylation (P). This phosphorylation activates MAPK/ERK1/2 signaling, PI3K/Akt, and downstream signals such as mTOR. Also, phosphorylated STAT3 and STAT5 translocated to the nucleus activate target genes. This leptin-induced signaling pathway promotes cell proliferation, inhibits apoptosis, and facilitates angiogenesis and migration
